acetophenone
Danio rerio, Comparative Toxicogenomics Database, MeSH C038699

Effects on cell and tissue processes:
- [Cadmium affects metabolic process] which results in increased abundance of acetophenone, in Intestines (PMID 39288879)
- [[Cadmium co-treated with [Polyvinyl Chloride results in increased abundance of Microplastics]] affects metabolic process] which results in increased abundance of acetophenone, in Intestines (PMID 39288879)
- [[Polypropylenes results in increased abundance of Microplastics] which affects metabolic process] which results in increased abundance of acetophenone, in Intestines (PMID 39288879)
